The insulin-stimulated pathway of EPRS Ser999 phosphorylation and long-chain fatty acid (LCFA) uptake in adipocytes (left)
Unexpected metabolic function of a tRNA synthetase. Abul Arif, et al. Cell Cycle. 2017;16(23):2239-2240. PMC5788480, F1

The insulin-stimulated pathway of EPRS Ser999 phosphorylation and long-chain fatty acid (LCFA) uptake in adipocytes (left). Phenotypic comparison of EprsA/A, S6K1–/–, and adipose-specific raptor knockout (Raptorad–/–) mice (right). Asterisk indicates phenotype observed in mice fed high-fat diet; ND, not determined.
